MNXR183428: hydrogen sulfide,polysulfide:NADP+ oxidoreductase

Reaction: hydrogen sulfide + NADP(+) = NADPH + trisulfide(2-)
Not balanced or not checked.
Compounds:
- hydrogen sulfide (MNXM1366460; chebi:29919), HS, charge -1, SMILES [H][S-]
- NADP(+) (MNXM5; chebi:58349), C21H25N7O17P3, charge -3, SMILES NC(=O)C1=CC=C[N+]([C@@H]2O[C@H](COP(=O)([O-])OP(=O)([O-])OC[C@H]3O[C@@H](N4C=NC5=C4N=CN=C5N)[C@H](OP(=O)([O-])[O-])[C@@H]3O)[C@@H](O)[C@H]2O)=C1
- NADPH (MNXM738702; chebi:57783), C21H26N7O17P3, charge -4, SMILES NC(=O)C1=CN([C@@H]2O[C@H](COP(=O)([O-])OP(=O)([O-])OC[C@H]3O[C@@H](N4C=NC5=C4N=CN=C5N)[C@H](OP(=O)([O-])[O-])[C@@H]3O)[C@@H](O)[C@H]2O)C=CC1
- trisulfide(2-) (MNXM740987; chebi:29398), S3, charge -2, SMILES [S-]S[S-]
EC numbers: 1.8.1.19 (sulfide dehydrogenase)

The same reaction in each source database:
- ModelSEED rxn40292 (hydrogen sulfide,polysulfide:NADP+ oxidoreductase): NADP + H2S = NADPH + H+ + Polysulfide
